Pathway: fatty acid beta-oxidation
Organism: Aeromonas salmonicida (strain A449)

Class: Lipid metabolism

Member: 3-ketoacyl-CoA thiolase, gene fadA (ASA_4251), UniProt A4STF3, EC 2.3.1.16
  an acyl-CoA + acetyl-CoA = a 3-oxoacyl-CoA + CoA [RHEA:21564]
  Location: Cytoplasm
  Evidence for the pathway: by sequence model
Member: Fatty acid oxidation complex subunit alpha, gene fadB (ASA_4250), UniProt A4STF2, EC 4.2.1.17, 5.1.2.3, 5.3.3.8, 1.1.1.35
  a (3S)-3-hydroxyacyl-CoA + NAD(+) = a 3-oxoacyl-CoA + NADH + H(+) [RHEA:22432]
  a (3S)-3-hydroxyacyl-CoA = a (2E)-enoyl-CoA + H2O [RHEA:16105]
  a 4-saturated-(3S)-3-hydroxyacyl-CoA = a (3E)-enoyl-CoA + H2O [RHEA:20724]
  (3S)-3-hydroxybutanoyl-CoA = (3R)-3-hydroxybutanoyl-CoA [RHEA:21760]
  a (3Z)-enoyl-CoA = a 4-saturated (2E)-enoyl-CoA [RHEA:45900]
  a (3E)-enoyl-CoA = a 4-saturated (2E)-enoyl-CoA [RHEA:45228]
  Function: Involved in the aerobic and anaerobic degradation of long-chain fatty acids via beta-oxidation cycle. Catalyzes the formation of 3-oxoacyl-CoA from enoyl-CoA via L-3-hydroxyacyl-CoA. It can also use D-3-hydroxyacyl-CoA and cis-3-enoyl-CoA as substrate.
  Evidence for the pathway: by sequence model
Member: 3-ketoacyl-CoA thiolase, gene fadI (ASA_2146), UniProt A4SMT9, EC 2.3.1.16
  an acyl-CoA + acetyl-CoA = a 3-oxoacyl-CoA + CoA [RHEA:21564]
  Location: Cytoplasm
  Function: Catalyzes the final step of fatty acid oxidation in which acetyl-CoA is released and the CoA ester of a fatty acid two carbons shorter is formed.
  Evidence for the pathway: by sequence model
